Automatic matches of the figure's words to Homo sapiens gene names (unchecked): IRF3, TLR3, ATF2
Automatic matches of the figure's words to Mus musculus gene names (unchecked): Irf3, Tlr3, Atf2

Caption: Regulation of IFN response genes by TLR3 signaling. MKK7 regulates TLR3-mediated gene expression by activating both IRF3 and c-Jun through a JNK-dependent pathway. In contrast, MKK4 only regulates c-Jun. Both AP-1 and ISRE are required for IFN-β gene expression.
Paper: Synoviocyte Innate Immune Responses: I. Differential Regulation of Interferon Responses and the JNK Pathway by MAPK Kinases. Toshio Yoshizawa, et al. J Immunol. ;181(5):3252-3258. PMC2725405, F6
Pathway figure: Regulation of IFN response genes by TLR3 signaling
